MAP3K2-DT (Homo sapiens): relations recorded in Comparative Toxicogenomics Database

MAP3K2-DT is affected by N(alpha)-methyl-L-tryptophan [PMID 31054353]; sodium arsenite [PMID 34032870].